Jasmonates induce Arabidopsis bioactivities selectively inhibiting the growth of breast cancer cells through CDC6 and mTOR
Jasmonates induce Arabidopsis bioactivities selectively inhibiting the growth of breast cancer cells through CDC6 and mTOR. Moritz Bömer, et al. New Phytol. 2021 Feb;229(4):2120-2134. PMC8022592, F5

Differential regulation of breast cancer cell growth by methyljasmonate (MeJA) or MeJA‐treated leaf disks. Treatments with MeJA (left) or MeJA‐treated leaf disks (right) on breast cancer cells alter proteinlevels of different core cell cycle regulators and the mechanistic target of rampamycin (mTOR) pathway, resulting in tumour growth inhibition. MeJA treatment induces changes in Cyclin‐dependent kinase inhibitor 1A (p21) and Cyclin E1 (CYCE1)levels, while inducing the accumulation of the components of both mTORC1 and mTORC2 complexes. By contrast, incubation with MeJA‐treated leaf disks not only affects cell division cycle 6 (CDC6), Cyclin‐dependent kinase 2 (CDK2), Cyclin E1 (CYCE1), CyclinD1, CyclinD3 and Cyclin‐dependent kinase inhibitor 1A (p21), but also inhibits the accumulation of the mTORC2 complex. Names and 2D structures (PubChem) of compounds discovered through MS/MS are indicated. Red and green shapes indicate accumulation or reduction in proteinlevels, respectively.

Text mining of the figure suggests these Homo sapiens genes: CCND3, CCND1, CDC6, CCNE1, CDK2
